# Disc1-Grb2-Kif5a complex
Organism: Rattus norvegicus
Source: CORUM 5.0

Subunits:
Disc1
Grb2
Kif5a